Pathway figure: Suggested scheme of the SNO-dependent mTOR activation in the ASD and AD mouse models
Paper: Proteomics of autism and Alzheimer’s mouse models reveal common alterations in mTOR signaling pathway. Shira Mencer, et al. Transl Psychiatry. 2021;11:480. PMC8448888, F5
Text mining of the figure suggests these Homo sapiens genes: RAC1, WNT11, FZD10, GSK3B, TBC1D7, DEPTOR, TSC1, RHEB, TSC2, MLST8, RPS6, PDK1, MAPKAPK2, TRAF6, AGTR1

Caption: Green stars are SNO proteins in AD. Black stars are SNO proteins in ASD.
